# LENG9
Organism: Homo sapiens
Identifier: Q96B70
Protein name: Leukocyte receptor cluster member 9

Regulation collected from pathway and interaction resources:
AR (Androgen receptor) regulates transcription of LENG9 [HTRIdb; PMID 20610535]

Intercellular roles and location: intracellular